MNXR185087: reaction in the MetaNetX namespace

Reaction: 3-hydroxyquinaldate adenylate + ACP = a 3-hydroxyquinaldyl-[aryl-carrier protein] + AMP
Not balanced or not checked.
Compounds:
- 3-hydroxyquinaldate adenylate (MNXM164241; metacycM:CPD-18559), C20H18N6O9P, charge -1, SMILES NC1=NC=NC2=C1N=CN2[C@@H]1O[C@H](COP(=O)([O-])OC(=O)C2=NC3=CC=CC=C3C=C2O)[C@@H](O)[C@H]1O
- ACP (MNXM740696; seedM:cpd11493)
- a 3-hydroxyquinaldyl-[aryl-carrier protein] (MNXM164242; metacycM:3-hydroxyquinaldyl-ACP), C24H30N4O10PS*2, charge -1, SMILES [*]N[C@@H](COP(=O)([O-])OCC(C)(C)[C@@H](O)C(=O)NCCC(=O)NCCSC(=O)C1=NC2=CC=CC=C2C=C1O)C([*])=O
- AMP (MNXM728294; chebi:456215), C10H12N5O7P, charge -2, SMILES NC1=NC=NC2=C1N=CN2[C@@H]1O[C@H](COP(=O)([O-])[O-])[C@@H](O)[C@H]1O

The same reaction in each source database:
- ModelSEED rxn43328: ACP + 3-hydroxyquinaldate adenylate = AMP + H+ + 3-hydroxyquinaldyl-ACP
